Kinetic measurements of one enzymatic reaction
Homo sapiens: carboxylesterase (EC 3.1.1.1), CES2 (O00748). Source: Substrate specificity of carboxylesterase isozymes and their contribution to hydrolase activity in human liver and small intestine (PMID 16837570).
  - forward direction; tissue small intestine; rate law Michaelis-Menten; recombinant; pH 7.4, 37 °C; Vmax 1.683e-08 ± 6.5e-09 mol s^-1 g^-1, concentration(Propyl 4-aminobenzoate) 1e-05 to 0.0005 M, Km(Propyl 4-aminobenzoate) 0.000398 ± 5.87e-05 M, Vmax/Km(Propyl 4-aminobenzoate) 4.25e-05 l g^-1 s^-1, concentration(unknown compound) 0.025 mg/ml
Homo sapiens: carboxylesterase (EC 3.1.1.1), CES1 (P23141). Source: Substrate specificity of carboxylesterase isozymes and their contribution to hydrolase activity in human liver and small intestine (PMID 16837570).
  - forward direction; tissue liver; rate law Michaelis-Menten; recombinant; pH 7.4, 37 °C; concentration(unknown compound) 0.045 mg/ml, Vmax 1.313e-07 ± 1.083e-08 mol s^-1 g^-1, concentration(Propyl 4-aminobenzoate) 1e-05 to 0.0005 M, Km(Propyl 4-aminobenzoate) 0.000322 ± 5.88e-05 M, Vmax/Km(Propyl 4-aminobenzoate) 0.0004067 l g^-1 s^-1

Reaction: H2O + Propyl 4-aminobenzoate <-> 4-Aminobenzoate + 1-Propanol (SABIO-RK)